BCL3: pathway-derived functional interactions
Reactome functional interaction network. Organism: Homo sapiens.

BCL3 acts on [expression control] ABL1, APP, ARHGDIA, ARVCF, CBX3, CBX5, CCDC85B, CD37, CD74, CEACAM5, COLEC12, CYP1B1, DDAH2, DEAF1, DGCR8, EBI3, EGR1, EIF4A1, ENO1, ERCC1, F2R, FANCA, FANK1, FCER2, FCMR, FOSL1, GNB1L, GRHL3, GSDMA, H2BC11, H2BC12, H2BC4, HIRA, HMGA1, HNRNPAB, HSP90AB1, HSPA5, IL12RB1, IL4I1, IRF2, IRX4, KLF6, KRT1, LILRB1, LIME1, MAPK1, MCM7, MDC1, NAT10, NFE2, NKG7, NPAS4, NPNT, NUP214, PIR, PLCG2, PMF1, POLDIP3, POU2F2, PPM1F, PPP1R13B, PRAME, PTMA, PTPN6, PYCARD, RBM4, ROMO1, RUNX3, SDF2L1, SNX5, SPIB, SRCAP, TAF12, TENT5B, THAP7, TLR7, TNFRSF6B, TRAF3, TRAF4, TXNIP, UBE2L3, VEZF1, ZGRF1.
BCL3 is acted on by [expression control, same complex, shared input] RELA.
BCL3 is acted on by [expression control] NR3C1, STAT3, TCF12, TP53.
BCL3 is functionally linked, without direction, to [same complex, shared input] NFKB1.